Pathway figure: Tumor-Stroma Metabolic Communications in the TME
Paper: Cancer Cells Don’t Live Alone: Metabolic Communication within Tumor Microenvironments. Fuming Li, et al. Dev Cell. ;54(2):183-195. PMC7375918, F2
Text mining of the figure suggests these Mus musculus genes: Chad, cir, fa, Msc

Caption: Heterogenous stromal cell populations metabolically cooperate with cancer cells directly or indirectly in the tumor microenvironment. Ovarian cancer-associated fibroblasts (CAFs) provide cysteine (Cys) and reduced GSH to withstand oxidative stress. Ovarian CAFs also provide cancer cells with glutamine (Gln) and utilize cancer cell-derived glutamate (Glu) to regenerate Gln. Pancreatic CAFs provide cancer cells with alanine (Ala) through autophagy, with lysophosphatidylcholines (LPCs) to support phosphatidylcholine synthesis, and indirectly with collagen-derived proline (Pro) to support survival under nutrient limitation. Similarly, breast CAFs supply cancer cells with autophagy-derived dipeptides. Prostate and pancreatic CAF-derived exosomes provide nutrient cargo to cancer cells. Mesenchymal stem cells (MSCs) shuttle mitochondria and/or mitochondrial DNA into leukemia, lung and breast cancer cells, and consume cystine to provide leukemic cells with Cys. Tumor cell-derived Lactate (Lac) stimulates CD4+ T cell differentiation into regulatory T cells (Tregs), promotes tumor-associated macrophage (TAM) polarization, but inhibits natural killer (NK) cells and effector T cells (Teffs). Similarly, tumor cell-derived kynurenine (kyu) facilitates Tregs differentiation but limits function of Teffs. Murine sarcoma-derived retinoid acid (RA) promotes intratumoral monocyte differentiation toward TAMs. TAMs promote tumor growth partly by providing metabolites such as polyamines. Adipocytes provide ovarian and breast cancer cells with fatty acids (FAs), pancreatic cancer cells with Gln, and engage in an arginine (Arg) cycling pathway using citrulline (Cit) to produce nitric oxide (NO).
